Enzyme: adenylosuccinate lyase
EC 4.3.2.2
Class: Lyases > Carbon-nitrogen lyases > Amidine-lyases
Systematic name: N6-(1,2-dicarboxyethyl)AMP AMP-lyase (fumarate-forming)
Also called: adenylosuccinase; succino AMP-lyase; 6-N-(1,2-dicarboxyethyl)AMP AMP-lyase; 6-N-(1,2-dicarboxyethyl)AMP AMP-lyase (fumarate-forming)

## Reaction
- (1) N6-(1,2-dicarboxyethyl)AMP = fumarate + AMP
- (2) (S)-2-[5-amino-1-(5-phospho-D-ribosyl)imidazole-4-carboxamido]succinate = fumarate + 5-amino-1-(5-phospho-D-ribosyl)imidazole-4-carboxamide

## Reactions in KEGG
- N6-Succino-2-amino-2'-deoxyadenylate <=> dZMP + Fumarate (R12851)
- N6-(1,2-Dicarboxyethyl)-AMP <=> Fumarate + AMP (R01083)
- 1-(5'-Phosphoribosyl)-5-amino-4-(N-succinocarboxamide)-imidazole <=> Fumarate + 1-(5'-Phosphoribosyl)-5-amino-4-imidazolecarboxamide (R04559)

## Substrates
- N6-(1,2-dicarboxyethyl)AMP; (S)-2-[5-amino-1-(5-phospho-D-ribosyl)imidazole-4-carboxamido]succinate

## Products
- fumarate; AMP; 5-amino-1-(5-phospho-D-ribosyl)imidazole-4-carboxamide

## Pathways
- Purine metabolism (map00230)
- Alanine, aspartate and glutamate metabolism (map00250)
- Metabolic pathways (map01100)
- Biosynthesis of secondary metabolites (map01110)

## Comment
- Also acts on 1-(5-phosphoribosyl)-4-(N-succinocarboxamide)-5-aminoimidazole.

## Orthologs
- adenylosuccinate lyase (purB, ADSL, K01756): human ADSL; budding yeast ADE13; Arabidopsis AT1G36280, AT4G18440; E. coli purB

## History
- EC 4.3.2.2 created 1961, modified 2000

## References
- CARTER CE and COHEN LH. The preparation and properties of adenylosuccinase and adenylosuccinic acid. J Biol Chem 222:17-30 (1956) PMID:13366975
